Caption: Pyridoxal 5'-phosphate (4, PLP) is the biologically active form of vitamin B6 and is an important cofactor for several of the enzymes involved in the metabolism of amine-containing natural products such as amino acids and amino-sugars (–). There are two distinct PLP biosynthetic pathways that have not yet been found to coexist in the same organism (). The Escherichia coli pathway has been extensively studied (–). In this pathway, PdxJ catalyzes the formation of pyridoxine 5'-phosphate (3, PNP) from 3-phosphohydroxy-1-aminoacetone 2 and 1-deoxy-D-xyulose 5-phosphate 1. This is then oxidized to PLP 4 by PdxH (). In the alternative pathway, PLP is formed from ribose 5-phosphate (5, R5P), glyceraldehyde 3-phosphate (6, G3P) and ammonia formed by the hydrolysis of glutamine (–) (). The required genes in Bacillus subtilis are YaaD and YaaE. Orthologs of YaaD (Snz, PdxS and Pdx1) and YaaE (Sno, PdxT and Pdx2) are widely distributed in bacteria, eukarya and archaea (–). YaaD shows an unusually high degree of sequence conservation with approximately 28% of its residues (78/280) absolutely conserved over 73 amino acid sequences. The structure of PdxS from Geobacillus stearothemophilus has been previously reported (). This protein is a dodecamer with 622 point symmetry. The monomers have a classic (β/α)8 fold with the axis of each β-barrel approximately perpendicular to the molecular sixfold axis. YaaE is a class I amidotransferase (, ) characterized by a conserved Glu-His-Cys (). The structures of YaaE from Bacillus subtilis () and Bacillus stearothermophilus (PDB ID 1Q7R) have been reported as well as the YaaE ortholog, Pdx2, from Plasmodium falciparum (). YaaE has an (αβα) three layer sandwich fold and a highly conserved glutamine binding site. YaaD and YaaE form a complex () in which the ammonia generated by hydrolysis of glutamine is channeled to the YaaD active site.
Paper: Structural Insights into the Mechanism of the PLP Synthase Holoenzyme from Thermotoga maritima,. Fairuz Zein, et al. Biochemistry. ;45(49):14609-14620. PMC2586675, S1
Pathway figure: Pyridoxal 5'-phosphate (4, PLP) is the biologically active form of vitamin B6 and is an important cofactor for several of the enzymes involved in the metabolism of amine-containing natural products such as amino acids and amino-sugars (–)
